# LeukotrieneE4 (made or released through DPEP1)
Organism: Homo sapiens

Receptors in cell-cell communication lists:
CYSLTR1 (Cysteinyl leukotriene receptor 1): listed by CellPhoneDB v5; Signaling by Lipoxin/Leukotriene; ligand-receptor
CYSLTR2 (Cysteinyl leukotriene receptor 2): listed by CellPhoneDB v5; Signaling by Lipoxin/Leukotriene; ligand-receptor